Organism: Natronomonas pharaonis (strain ATCC 35678 / DSM 2160 / CIP 103997 / JCM 8858 / NBRC 14720 / NCIMB 2260 / Gabara) (Halobacterium pharaonis)

Member: 3-phosphoshikimate 1-carboxyvinyltransferase, gene aroA (NP_3078A), UniProt Q3IQG6, EC 2.5.1.19
  3-phosphoshikimate + phosphoenolpyruvate => 5-O-(1-carboxyvinyl)-3-phosphoshikimate + phosphate [RHEA:21256]
  Location: Cytoplasm
  Function: Catalyzes the transfer of the enolpyruvyl moiety of phosphoenolpyruvate (PEP) to the 5-hydroxyl of shikimate-3-phosphate (S3P) to produce enolpyruvyl shikimate-3-phosphate and inorganic phosphate.
  Evidence for the pathway: by sequence model

Sub-pathway: chorismate from D-erythrose 4-phosphate and phosphoenolpyruvate
Step 4 of 7: Shikimate dehydrogenase (NADP(+)), gene aroE (NP_0806A), UniProt Q3ITN9, EC 1.1.1.25
  shikimate + NADP(+) = 3-dehydroshikimate + NADPH + H(+) [RHEA:17737]
  Evidence for the pathway: by sequence model

Pathway: chorismate biosynthesis (metabolic intermediate biosynthesis) in Natronomonas pharaonis (strain ATCC 35678 / DSM 2160 / CIP 103997 / JCM 8858 / NBRC 14720 / NCIMB 2260 / Gabara) (Halobacterium pharaonis).
